Obidoxime Chloride
Rattus norvegicus, Comparative Toxicogenomics Database, MeSH D009768

Obidoxime Chloride results in decreased activity of protein:
- Gsr, Sod1 (PMID 37572873)

Obidoxime Chloride results in increased activity of protein:
- Cat (PMID 37572873)

Interactions in context:
- [Atropine co-treated with Obidoxime Chloride] inhibits the reaction [Paraoxon results in decreased activity of ACHE protein] (PMID 24881594)
- Obidoxime Chloride inhibits the reaction [cyclohexyl methylphosphonofluoridate results in decreased activity of ACHE protein] (PMID 19778210)
- Obidoxime Chloride inhibits the reaction [Dichlorvos results in decreased activity of ACHE protein] (PMID 23220589)
- Obidoxime Chloride inhibits the reaction [[Paraoxon co-treated with pralidoxime co-treated with Atropine] results in decreased activity of ACHE protein] (PMID 26751814)
- Obidoxime Chloride inhibits the reaction [Paraoxon results in decreased activity of ACHE protein] (PMID 20971170, 23220589)
- Obidoxime Chloride inhibits the reaction [Sarin results in decreased activity of ACHE protein] (PMID 16025528, 25894563)
- Obidoxime Chloride inhibits the reaction [tabun results in decreased activity of ACHE protein] (PMID 18547554, 19746406, 23220589)
- Obidoxime Chloride inhibits the reaction [Dichlorvos results in decreased activity of PON1 protein] (PMID 29098328)
- [Atropine co-treated with Obidoxime Chloride co-treated with Diazepam] inhibits the reaction [Dichlorvos results in increased expression of TAT protein] (PMID 7761789)

Effects on cell and tissue processes:
- Obidoxime Chloride inhibits the reaction [Sarin results in decreased acetylcholinesterase activity], in Blood, Diaphragm, Brain (PMID 25894563)
- [Atropine co-treated with Obidoxime Chloride] inhibits the reaction [Paraoxon results in decreased cholinesterase activity], in Blood (PMID 27256520)
- Obidoxime Chloride affects glutathione metabolic process, in Serum (PMID 38992768)
- [Obidoxime Chloride affects glutathione metabolic process] which results in decreased abundance of Glutathione, in Serum (PMID 38992768)
- [Obidoxime Chloride affects glutathione metabolic process] which results in increased abundance of Glutathione Disulfide, in Serum (PMID 38992768)
- Obidoxime Chloride inhibits the reaction [Dichlorvos results in increased lipid catabolic process], in Plasma (PMID 29098328)
- Obidoxime Chloride results in increased lipid oxidation, in Serum (PMID 38992768)
- [Obidoxime Chloride results in increased lipid oxidation] which results in increased abundance of Malondialdehyde, in Serum (PMID 38992768)
- Obidoxime Chloride inhibits the reaction [cyclohexyl methylphosphonofluoridate results in increased neuron death] (PMID 17685413)
- Obidoxime Chloride results in increased positive regulation of lipid catabolic process, in Brain (PMID 37572873)
- Obidoxime Chloride inhibits the reaction [[Paraoxon co-treated with pralidoxime co-treated with Atropine] results in decreased positive regulation of neuron death], in Dentate Gyrus, Neurons (PMID 26751814)
- Obidoxime Chloride inhibits the reaction [[Paraoxon co-treated with pralidoxime co-treated with Atropine] results in decreased positive regulation of neuron death], in Temporal Lobe, Neurons (PMID 26751814)
- Obidoxime Chloride inhibits the reaction [[Paraoxon co-treated with pralidoxime co-treated with Atropine] results in decreased positive regulation of neuron death], in Corticomedial Nuclear Complex, Neurons (PMID 26751814)
- Obidoxime Chloride inhibits the reaction [[Paraoxon co-treated with pralidoxime co-treated with Atropine] results in decreased positive regulation of neuron death], in Somatosensory Cortex, Neurons (PMID 26751814)
- Obidoxime Chloride inhibits the reaction [[Paraoxon co-treated with pralidoxime co-treated with Atropine] results in decreased positive regulation of neuron death], in Midline Thalamic Nuclei, Neurons (PMID 26751814)
- Obidoxime Chloride results in increased positive regulation of protein oxidation, in Brain (PMID 37572873)
- Obidoxime Chloride results in increased protein oxidation, in Serum (PMID 38992768)
- Obidoxime Chloride inhibits the reaction [Dichlorvos results in increased superoxide anion generation], in Plasma (PMID 29098328)
- Obidoxime Chloride inhibits the reaction [Dichlorvos results in decreased superoxide dismutase activity], in Plasma (PMID 29098328)
- Obidoxime Chloride results in decreased superoxide dismutase activity, in Serum (PMID 38992768)
